NEK2-NEK11 complex

Organism: Homo sapiens

Subunits:
Serine/threonine-protein kinase Nek11 (NEK11, UniProt Q8NG66), EC 2.7.11.1. Possible role in S-phase checkpoint mechanism
Serine/threonine-protein kinase Nek2 (NEK2, UniProt P51955), EC 2.7.11.1. Protein kinase that is involved in mitotic regulation. Integral component of the mitotic spindle-assembly checkpoint which is necessary for proper chromosome segregation during metaphase-anaphase transition. Required for association of MAD2L1 to kinetochore. Phosphorylates SGOL1. May have a role at the G2-M transition. May also play a role in meiosis. Isoform 1 but not isoform 2 appears to play a role in centrosome splitting. Isoform 1 phosphorylates and activates NEK11 in G1/S-arrested cells. Isoform 2, which is not present in the nucleolus, does not